Organism: Erwinia amylovora ATCC 49946
Source: RegPrecise 3
Regulator type: Transcription factor
Size: 1 genes in 1 operons
Method: comparative genomics reconstruction; positions are relative to the first gene's start codon

Regulated operons:
Operon PF00581
  Site: TATGGGTCTT-(13)-AATGGGTCTT-(6)-AAGACCTTGT at -91 (score 14.7)
  PF00581 (EAM_2332): Rhodanese domain protein

Regulon: EAM_2333 regulon
Regulator family: GntR/MocR
Regulator locus tag: EAM_2333
Regulog: EAM_2333 - Enterobacteriales
